One subsystem of Ankrah2021 - Genome scale metabolic model of Drosophila gut microbe Acetobacter pomorum (BioModels MODEL2002040003), a genome-scale metabolic model of Acetobacter pomorum: 1 reaction and 1 gene.

1. Glutamine synthetase, EC 6.3.1.2
   ATP + L-Glutamate + Ammonium -> ADP + L-Glutamine + H+ + Phosphate  (cytoplasm)
   Genes: ApDm4_2692

Subsystem: Glutamine biosynthesis